MNXR120289: reaction in the MetaNetX namespace

Reaction: diphosphate + a D-pipecolyl-[acp] + AMP = ATP + L-pipecolate + a soluble [acyl-carrier protein]
Mass and charge balanced.
EC numbers: 6.3.2

The same reaction in each source database:
- MetaCyc RXN-16682: L-pipecolate + a soluble [acyl-carrier protein] + ATP => a D-pipecolyl-[acp] + AMP + diphosphate
